Organism: Stutzerimonas stutzeri (strain A1501) (Pseudomonas stutzeri)

Member: Phosphate acyltransferase, gene plsX (PST_2624), UniProt A4VMS3, EC 2.3.1.274
  a fatty acyl-[ACP] + phosphate = an acyl phosphate + holo-[ACP] [RHEA:42292]
  Location: Cytoplasm
  Evidence for the pathway: by sequence model

Pathway: phospholipid metabolism (lipid metabolism) in Stutzerimonas stutzeri (strain A1501) (Pseudomonas stutzeri).
